Curated chemical-gene interactions, Comparative Toxicogenomics Database
Organism: Mus musculus

The compound results in decreased activity of:
- Tnfsf11 (PMID 21869564)

Interactions in context:
- the compound affects the reaction [SLC22A5 gene mutant form affects the transport of and affects the abundance of Pyrilamine] (PMID 19821448)
- the compound inhibits the reaction [SLC22A5 gene mutant form affects the transport of and affects the abundance of Pyrilamine] (PMID 19821448)

Effects on cell and tissue processes:
- the compound inhibits the reaction [INS protein results in increased establishment of protein localization to plasma membrane], in 3T3-L1 Cells (PMID 30591588)
- the compound inhibits the reaction [[INS protein results in increased establishment of protein localization to plasma membrane] which affects the localization of SLC2A4 protein], in 3T3-L1 Cells (PMID 30591588)

Compound: Promethazine (MeSH D011398)
